Automatic matches of the figure's words to Homo sapiens gene names (unchecked): ATR, CCNB1, CDK1
Automatic matches of the figure's words to Mus musculus gene names (unchecked): Atr, Ccnb1, Cdk1

Caption: Ultraviolet B (UVB)-induced cell cycle signaling and the relationship between p53 and phospho-Chk1 (Ser317). A: In cells that have p53, UVB-induced DNA damage activates cell cycle checkpoints through ATR activation of Chk1 and Chk2. Chk2 activates p53 leading to G1 arrest with subsequent DNA repair (main pathway indicated by red arrows). If DNA is not repaired properly, these cells undergo apoptosis. Chk1 inhibits Cdc25 activation of cyclin B1 and G2-M progression is prevented (G2 arrest). Our data demonstrate that in the presence of p53, phospho-Chk1 (Ser317) is inhibited. This may lead to an increase in lethal mitosis. B: In cell that lacks p53, DNA damage recognition signaling may be shunted to the Chk1 pathway (main pathway indicated by red). p53 deficient cells have elevated levels of phospho-Chk1 at serine 317 (red arrows) and rely on their G2 checkpoint for survival. The downstream effects of elevated phospho-Chk1 (Ser317) are unknown.
Paper: Inverse relationship between p53 and phospho-Chk1 (Ser317) protein expression in UVB-induced skin tumors in SKH-1 mice. Jamie J. Bernard, et al. Exp Mol Pathol. ;96(1):126-131. PMC4365929, F3
Pathway figure: Ultraviolet B (UVB)-induced cell cycle signaling and the relationship between p53 and phospho-Chk1 (Ser317)
